Causal activity model. Organism: Danio rerio.

1. protein binding, enabled by kctd10 [PMID 24430697]
   input: tbx5a [PMID 24430697]
   negatively regulates (-) step 2 (tbx5a DNA-binding transcription factor activity) [PMID 24430697]
2. DNA-binding transcription factor activity, enabled by tbx5a [PMID 24430697]
   occurs in: nucleus [PMID 24430697]
   is causally upstream of atrioventricular canal development [PMID 24430697]

Gene products: kctd10, tbx5a

Model: kctd10 in heart development PMID:24430697